Relations of Homo sapiens PTEN in NCI Pathway Interaction Database, through Pathway Commons
The pairs below are inferred automatically from reactions and complexes. Any citations are for those, not for the pair itself.

PTEN catalyses a step that follows the step catalysed by PITPNA [PMID 1652056, 7982920, 8052307, 9029085, 9307042, 9593664 and 25 more].
PTEN catalyses a step that precedes the step catalysed by CSF2 [PMID 1652056, 7556092, 7982920, 8052307, 8643691, 9029085 and 34 more]; CSF2RA [PMID 1652056, 7556092, 7982920, 8052307, 8643691, 9029085 and 34 more]; CSF2RB [PMID 1652056, 7556092, 7982920, 8052307, 8643691, 9029085 and 34 more]; INPP5D [PMID 1652056, 7556092, 7982920, 8052307, 8643691, 9029085 and 34 more]; INPPL1 [PMID 1652056, 7556092, 7982920, 8052307, 8643691, 9029085 and 34 more].